# FCN1
Organism: Homo sapiens
Protein name: Ficolin-1

Receptors in cell-cell communication lists:
LRP1 (Prolow-density lipoprotein receptor-related protein 1): listed by EMBRACE (via LIANA), NicheNet v2